Regulator: IFNA2 (interferon alpha 2)
Species: Homo sapiens
Database: CollecTRI2
Regulator class: other regulator or complex
Content: signed links from curated resources and from text mining of abstracts (ExTRI2); counts in brackets are statements of an increase or a decrease

Activated targets (1):
- HLA-B (major histocompatibility complex, class I, B): SIGNOR (2 up, 0 down); PMID 2507660
